One subsystem of iECO111_1330, a genome-scale metabolic model of Escherichia coli O111:H- str. 11128: 38 reactions and 29 genes.

1. D-alanine-D-alanine dipeptidase, EC 3.4.13.22
   D-Alanyl-D-alanine + H2O => 2 D-Alanine  (cytosol)
   Genes: ddpX

2. Murein D,D-endopeptidase (murein4px4px4p) (periplasm)
   H2O + Three disacharide linked murein units (tetrapeptide crosslinked tetrapeptide (A2pm->D-ala) & tetrapeptide corsslinked tetrapeptide (A2pm->D-ala)) (middle of chain) => Three disacharide linked murein units (tetrapeptide crosslinked tetrapeptide (A2pm->D-ala), one uncrosslinked tetrapaptide) (middle of chain)  (periplasm)
   Genes: dacB or mepA or pbpG

3. Murein lytic transglycosylase (murein4px4p4p) (periplasm)
   Three disacharide linked murein units (tetrapeptide crosslinked tetrapeptide (A2pm->D-ala), one uncrosslinked tetrapaptide) (middle of chain) => N-Acetyl-D-glucosamine(anhydrous)N-Acetylmuramyl-tetrapeptide + Two disacharide linked murein units, tetrapeptide corsslinked tetrapeptide (A2pm->D-ala) (middle of chain)  (periplasm)
   Genes: mltB or emtA or mltC or yfhD or slt or mltA

4. N-Acetyl-D-glucosamine(anhydrous)N-Acetylmuramyl-tetrapeptide amidase (periplasm)
   N-Acetyl-D-glucosamine(anhydrous)N-Acetylmuramyl-tetrapeptide + H2O => L-alanine-D-glutamate-meso-2,6-diaminoheptanedioate-D-alanine + N-Acetyl-D-glucosamine(anhydrous)N-Acetylmuramic acid  (periplasm)
   Genes: amiA or amiC or amiB

5. Tetrapeptide L,D-carboxypeptidase (periplasm)
   L-alanine-D-glutamate-meso-2,6-diaminoheptanedioate-D-alanine + H2O => L-alanine-D-glutamate-meso-2,6-diaminoheptanedioate + D-Alanine  (periplasm)

6. Tripeptide (LalaDgluMdap) transport via ABC system (periplasm)
   L-alanine-D-glutamate-meso-2,6-diaminoheptanedioate [periplasm] + ATP [cytosol] + H2O [cytosol] => L-alanine-D-glutamate-meso-2,6-diaminoheptanedioate [cytosol] + ADP [cytosol] + H+ [cytosol] + Phosphate [cytosol]
   Genes: mppA and oppB and oppC and oppD and oppF

7. L-alanyl-gamma-D-glutamyl-meso-diaminopimelate hydrolase
   L-alanine-D-glutamate-meso-2,6-diaminoheptanedioate + H2O => Meso-2,6-Diaminoheptanedioate + L-alanine-D-glutamate  (cytosol)
   Genes: mpaA

8. L-alanyl-gamma-glutamate epimerase, EC 5.1.1.20
   L-alanine-D-glutamate <=> L-alanine-L-glutamate  (cytosol)
   Genes: ycjG

9. L-alanyl-gamma-L-glutamate peptidase, EC 3.4.13.18
   L-alanine-L-glutamate + H2O => L-Alanine + L-Glutamate  (cytosol)
   Genes: pepD

10. UDP-N-acetylmuramate:L-alanyl-gamma-D-glutamyl-meso-diaminopimelate ligase
   L-alanine-D-glutamate-meso-2,6-diaminoheptanedioate + ATP + UDP-N-acetylmuramate => ADP + H+ + Phosphate + UDP-N-acetylmuramoyl-L-alanyl-D-gamma-glutamyl-meso-2,6-diaminopimelate  (cytosol)
   Genes: mpl

11. Tetrapeptide (LalaDgluMdapDala) transport via ABC system (periplasm)
   L-alanine-D-glutamate-meso-2,6-diaminoheptanedioate-D-alanine [periplasm] + ATP [cytosol] + H2O [cytosol] => L-alanine-D-glutamate-meso-2,6-diaminoheptanedioate-D-alanine [cytosol] + ADP [cytosol] + H+ [cytosol] + Phosphate [cytosol]
   Genes: oppA and oppB and oppC and oppD and oppF

12. Tetrapeptide L,D-carboxypeptidase
   L-alanine-D-glutamate-meso-2,6-diaminoheptanedioate-D-alanine + H2O => L-alanine-D-glutamate-meso-2,6-diaminoheptanedioate + D-Alanine  (cytosol)
   Genes: ldcA

13. UDP-N-acetylmuramate:L-alanyl-gamma-D-glutamyl-meso-diaminopimelate-D-alanine ligase
   L-alanine-D-glutamate-meso-2,6-diaminoheptanedioate-D-alanine + ATP + UDP-N-acetylmuramate => ADP + H+ + Phosphate + UDP-N-acetylmuramoyl-L-alanyl-D-gamma-glutamyl-meso-2,6-diaminopimelate-D-alanine  (cytosol)
   Genes: mpl

14. UDP-N-acetylmuramoyl-L-alanyl-D-gamma-glutamyl-meso-2,6-diaminopimelate-D-alanine L,D-carboxypeptidase
   H2O + UDP-N-acetylmuramoyl-L-alanyl-D-gamma-glutamyl-meso-2,6-diaminopimelate-D-alanine => D-Alanine + UDP-N-acetylmuramoyl-L-alanyl-D-gamma-glutamyl-meso-2,6-diaminopimelate  (cytosol)
   Genes: ldcA

15. GlcNAc-anhMurNAc transport in via proton symport (periplasm)
   N-Acetyl-D-glucosamine(anhydrous)N-Acetylmuramic acid [periplasm] + H+ [periplasm] => N-Acetyl-D-glucosamine(anhydrous)N-Acetylmuramic acid [cytosol] + H+ [cytosol]
   Genes: ampG

16. N-Acetyl-D-glucosamine(anhydrous)N-Acetylmuramyl beta -1,4-N-acetylglucosaminidase
   N-Acetyl-D-glucosamine(anhydrous)N-Acetylmuramic acid + H2O => N-Acetyl-D-glucosamine + 1,6-anhydrous-N-Acetylmuramate  (cytosol)
   Genes: nagZ

17. N-acetylglucosamine kinase, EC 2.7.1.59
   N-Acetyl-D-glucosamine + ATP => N-Acetyl-D-glucosamine 6-phosphate + ADP + H+  (cytosol)
   Genes: ycfX

18. 1,6-anhydrous-N-Acetylmuramate kinase
   1,6-anhydrous-N-Acetylmuramate + ATP + H2O => N-acetylmuramate 6-phosphate + ADP + H+  (cytosol)
   Genes: anmK

19. N-Acetyl-D-glucosamine(anhydrous)N-Acetylmuramyl-tetrapeptide L,D-carboxypeptidase (periplasmic)
   N-Acetyl-D-glucosamine(anhydrous)N-Acetylmuramyl-tetrapeptide + H2O => D-Alanine + N-Acetyl-D-glucosamine(anhydrous)N-Acetylmuramyl-tripeptide  (periplasm)

20. N-Acetyl-D-glucosamine(anhydrous)N-Acetylmuramyl-tripeptide amidase (periplasm)
   N-Acetyl-D-glucosamine(anhydrous)N-Acetylmuramyl-tripeptide + H2O => L-alanine-D-glutamate-meso-2,6-diaminoheptanedioate + N-Acetyl-D-glucosamine(anhydrous)N-Acetylmuramic acid  (periplasm)
   Genes: amiA or amiC or amiB

21. GlcNAc-anhMurNAc tripeptide transport in via proton symport (periplasm)
   N-Acetyl-D-glucosamine(anhydrous)N-Acetylmuramyl-tripeptide [periplasm] + H+ [periplasm] => N-Acetyl-D-glucosamine(anhydrous)N-Acetylmuramyl-tripeptide [cytosol] + H+ [cytosol]
   Genes: ampG

22. N-Acetyl-D-glucosamine(anhydrous)N-Acetylmuramyl-tripeptide amidase
   N-Acetyl-D-glucosamine(anhydrous)N-Acetylmuramyl-tripeptide + H2O => L-alanine-D-glutamate-meso-2,6-diaminoheptanedioate + N-Acetyl-D-glucosamine(anhydrous)N-Acetylmuramic acid  (cytosol)
   Genes: ampD

23. N-Acetyl-D-glucosamine(anhydrous)N-Acetylmuramyl-tripeptide beta -1,4-N-acetylglucosaminidase
   N-Acetyl-D-glucosamine(anhydrous)N-Acetylmuramyl-tripeptide + H2O => N-Acetyl-D-glucosamine + 1,6-anhydrous-N-Acetylmuramyl-tripeptide  (cytosol)
   Genes: nagZ

24. Anhydrous-N-Acetylmuramyl-tripeptide amidase
   1,6-anhydrous-N-Acetylmuramyl-tripeptide + H2O => L-alanine-D-glutamate-meso-2,6-diaminoheptanedioate + 1,6-anhydrous-N-Acetylmuramate  (cytosol)
   Genes: ampD

25. GlcNAc-anhMurNAc tetrapeptide transport in via proton symport (periplasm)
   N-Acetyl-D-glucosamine(anhydrous)N-Acetylmuramyl-tetrapeptide [periplasm] + H+ [periplasm] => N-Acetyl-D-glucosamine(anhydrous)N-Acetylmuramyl-tetrapeptide [cytosol] + H+ [cytosol]
   Genes: ampG

26. N-Acetyl-D-glucosamine(anhydrous)N-Acetylmuramyl-tetrapeptide amidase
   N-Acetyl-D-glucosamine(anhydrous)N-Acetylmuramyl-tetrapeptide + H2O => L-alanine-D-glutamate-meso-2,6-diaminoheptanedioate-D-alanine + N-Acetyl-D-glucosamine(anhydrous)N-Acetylmuramic acid  (cytosol)
   Genes: ampD

27. N-Acetyl-D-glucosamine(anhydrous)N-Acetylmuramyl-tetrapeptide L,D-carboxypeptidase
   N-Acetyl-D-glucosamine(anhydrous)N-Acetylmuramyl-tetrapeptide + H2O => D-Alanine + N-Acetyl-D-glucosamine(anhydrous)N-Acetylmuramyl-tripeptide  (cytosol)
   Genes: ldcA

28. N-Acetyl-D-glucosamine(anhydrous)N-Acetylmuramyl-tetrapeptide beta -1,4-N-acetylglucosaminidase
   N-Acetyl-D-glucosamine(anhydrous)N-Acetylmuramyl-tetrapeptide + H2O => N-Acetyl-D-glucosamine + 1,6-anhydrous-N-Acetylmuramyl-tetrapeptide  (cytosol)
   Genes: nagZ

29. Anhydrous-N-Acetylmuramyl-tetrapeptide amidase
   1,6-anhydrous-N-Acetylmuramyl-tetrapeptide + H2O => L-alanine-D-glutamate-meso-2,6-diaminoheptanedioate-D-alanine + 1,6-anhydrous-N-Acetylmuramate  (cytosol)
   Genes: ampD

30. Anhydrous-N-Acetylmuramyl-tetrapeptide L,D-carboxypeptidase
   1,6-anhydrous-N-Acetylmuramyl-tetrapeptide + H2O => D-Alanine + 1,6-anhydrous-N-Acetylmuramyl-tripeptide  (cytosol)
   Genes: ldcA

31. Murein D,D-endopeptidase (murein4px4p) (periplasm)
   H2O + Two disacharide linked murein units, tetrapeptide corsslinked tetrapeptide (A2pm->D-ala) (middle of chain) => Two linked disacharide tetrapeptide murein units (uncrosslinked, middle of chain)  (periplasm)
   Genes: dacB or mepA or pbpG

32. Murein lytic transglycosylase (murein4p4p) (periplasm)
   Two linked disacharide tetrapeptide murein units (uncrosslinked, middle of chain) => 2 N-Acetyl-D-glucosamine(anhydrous)N-Acetylmuramyl-tetrapeptide  (periplasm)
   Genes: yfhD or mltC or slt or mltA or mltB or emtA

33. Murein D,D-endopeptidase (murein3px4p) (periplasm)
   H2O + Two disacharide linked murein units, tripeptide crosslinked tetrapeptide (A2pm->D-ala) (middle of chain) => Two linked disacharide tetrapeptide and tripeptide murein units (uncrosslinked, middle of chain)  (periplasm)
   Genes: dacB or mepA or pbpG

34. Murein lytic transglycosylase (murein4p3p) (periplasm)
   Two linked disacharide tetrapeptide and tripeptide murein units (uncrosslinked, middle of chain) => N-Acetyl-D-glucosamine(anhydrous)N-Acetylmuramyl-tripeptide + N-Acetyl-D-glucosamine(anhydrous)N-Acetylmuramyl-tetrapeptide  (periplasm)
   Genes: emtA or yfhD or mltC or slt or mltA or mltB

35. Murein D,D-endopeptidase (murein5px4p) (periplasm)
   H2O + Two disacharide linked murein units, pentapeptide crosslinked tetrapeptide (A2pm->D-ala) (middle of chain) => Two linked disacharide pentapeptide and tetrapeptide murein units (uncrosslinked, middle of chain)  (periplasm)
   Genes: dacB or mepA or pbpG

36. Murein L,D-endopeptidase (murein3px3p) (periplasm)
   H2O + Two disacharide linked murein units, tripeptide crosslinked tripeptide (A2pm->A2pm) (middle of chain) => Two linked disacharide tripeptide murein units (uncrosslinked, middle of chain)  (periplasm)

37. Murein lytic transglycosylase (murein3p3p) (periplasm)
   Two linked disacharide tripeptide murein units (uncrosslinked, middle of chain) => 2 N-Acetyl-D-glucosamine(anhydrous)N-Acetylmuramyl-tripeptide  (periplasm)
   Genes: emtA or mltC or yfhD or slt or mltA or mltB

38. Murein L,D-endopeptidase (murein5px3p) (periplasm)
   H2O + Two disacharide linked murein units, pentapeptide corsslinked tripeptide (A2pm->A2pm) (middle of chain) => Two linked disacharide pentapeptide and tripeptide murein units (uncrosslinked, middle of chain)  (periplasm)

Genes: mppA, oppB, oppC, oppD, oppF, ldcA, oppA, ycfX, ampD, amiA, amiC, amiB, nagZ, ampG, ddpX, ycjG, anmK, mpaA, pepD, dacB, mepA, pbpG, yfhD, mltC, slt, mltA, mltB, emtA, mpl

Subsystem: Murein Recycling